Relationship among Ca2+, the CBL–CIPK network, reactive oxygen species (ROS) signaling, abscisic acid (ABA) signaling, and other stresses in Arabidopsis
The CBL–CIPK Pathway in Plant Response to Stress Signals. Xiao Ma, et al. Int J Mol Sci. 2020 Aug;21(16):5668. PMC7461506, Figure 4

The relationship among Ca2+, the CBL–CIPK network, reactive oxygen species (ROS) signaling, abscisic acid (ABA) signaling, and other stresses in Arabidopsis. Stimuli usually increase the concentration of Ca2+, the production of ROS and ABA in the cytoplasm. Ca2+ and ROS promote each other, and the accumulation of ABA will influence the concentration of Ca2+ and K+. The dotted lines represent indirect connections. The solid lines represent different signaling. AtCBL1 or AtCBL9 interacts with multiple CIPKs to mediate different target proteins in the regulation of many progresses including K+, NO3-, NH4+ homeostasis, ROS, and ABA signaling. Other CBL–CIPK complexes regulate their related target to involve in H+ and Na+ homeostasis. ABI1/2: ABA insensitive 1/2; ABR1: Abscisic acid repressor 1; AMT1: Ammonium transporter 1; AKT1: Arabidopsis K+ transporter 1; AKT2: Arabidopsis K+ transporter 2; AHA2: Arabidopsis H+ ATPase 2; HAK5 high-affinity K+ transporter 5; NHX: Na+ (K+)/H+ antiporters; RBOHF: respiratory burst oxidase homologs F; SOS1: Salt Overly Sensitive 1, Na+/H+ exchanger.

Candidate Homo sapiens genes, from OCR of the figure and alias matching: CBL, ABI1, ABI2
